# sspJ

Organism: Bacillus subtilis 168
Source: DBTBS 4.1

Genes
Genes Synonyms Direction Genome position Function COG ID
sspJ
- 3421465..3421605

 

Operon evidence: Genome analysis
Reference: Bagyan I, et al. (1998)
Comments: The stem-loop identified by Bagyan et al. lacks a T-stretch.

Promoters

Binding factor Regulation Location Absolute position Binding seq.(cis-element) Experimental evidence
SigG Promoter -40:+3 3421632..3421674 TATCCCGCATAATTTTTCAGGAAAAAGGCATCTTAAACATGTA Bagyan I, et al. (1998): DB OV PE RG

Terminator

No Data
